Alkaloid biosynthesis in Coffea arabica (Arabian coffee)

Class: Alkaloid biosynthesis

Member: Probable caffeine synthase 3, gene CS3, UniProt Q9AVK1, EC 2.1.1.-
  Cofactors: Mg(2+)
  Function: May be involved in the biosynthesis of caffeine.
  Evidence for the pathway: by similarity
Member: Probable caffeine synthase 4, gene CS4, UniProt Q9AVL9, EC 2.1.1.-
  Cofactors: Mg(2+)
  Function: May be involved in the biosynthesis of caffeine.
  Evidence for the pathway: by similarity
Member: 3,7-dimethylxanthine N-methyltransferase 1, gene DXMT1, UniProt Q8H0D2, EC 2.1.1.160
  theobromine + S-adenosyl-L-methionine => caffeine + S-adenosyl-L-homocysteine + H(+) [RHEA:20944] PMID:12746542
  1,7-dimethylxanthine + S-adenosyl-L-methionine => caffeine + S-adenosyl-L-homocysteine + H(+) [RHEA:10280] PMID:12746542
  7-methylxanthine + S-adenosyl-L-methionine => theobromine + S-adenosyl-L-homocysteine + H(+) [RHEA:24604] PMID:12746542
  Cofactors: Mg(2+)
  Evidence for the pathway: experimental (PMID:12746542)
Member: 3,7-dimethylxanthine N-methyltransferase 2, gene DXMT2, UniProt Q8H0D3, EC 2.1.1.160
  7-methylxanthine + S-adenosyl-L-methionine => theobromine + S-adenosyl-L-homocysteine + H(+) [RHEA:24604] PMID:12527364
  theobromine + S-adenosyl-L-methionine => caffeine + S-adenosyl-L-homocysteine + H(+) [RHEA:20944] PMID:12527364
  1,7-dimethylxanthine + S-adenosyl-L-methionine => caffeine + S-adenosyl-L-homocysteine + H(+) [RHEA:10280] PMID:12527364
  Cofactors: Mg(2+)
  Evidence for the pathway: experimental (PMID:12527364)
Member: Probable caffeine synthase MTL3, gene MTL3, UniProt A0A096VHX6, EC 2.1.1.-
  Cofactors: Mg(2+)
  Function: May be involved in the biosynthesis of caffeine.
  Evidence for the pathway: by similarity
Member: Monomethylxanthine methyltransferase 1, gene MXMT1, UniProt Q9AVJ9, EC 2.1.1.159
  7-methylxanthine + S-adenosyl-L-methionine => theobromine + S-adenosyl-L-homocysteine + H(+) [RHEA:24604] PMID:11108716, PMID:12746542
  Cofactors: Mg(2+)
  Location: Cytoplasm
  Function: Involved in the biosynthesis of caffeine. Catalyzes the conversion of 7-methylxanthine (7mX) to theobromine and of paraxanthine to caffeine. Has a 5-fold preference for 7mX.
  Evidence for the pathway: experimental (PMID:11108716, PMID:12746542)
Member: Monomethylxanthine methyltransferase 2, gene MXMT2, UniProt Q84PP7, EC 2.1.1.159
  7-methylxanthine + S-adenosyl-L-methionine => theobromine + S-adenosyl-L-homocysteine + H(+) [RHEA:24604] PMID:12527364, PMID:12746542
  Cofactors: Mg(2+)
  Evidence for the pathway: experimental (PMID:12527364, PMID:12746542)
Member: 7-methylxanthosine synthase 1, gene XMT1, UniProt Q9AVK0, EC 2.1.1.158
  xanthosine + S-adenosyl-L-methionine => 7-methylxanthosine + S-adenosyl-L-homocysteine [RHEA:15025] PMID:12746542, PMID:12860386
  Cofactors: Mg(2+)
  Evidence for the pathway: experimental (PMID:12746542, PMID:12860386)
Member: Xanthosine methyltransferase 2, gene XMT2, UniProt A0A096VHY7, EC 2.1.1.158
  xanthosine + S-adenosyl-L-methionine => 7-methylxanthosine + S-adenosyl-L-homocysteine [RHEA:15025]
  Cofactors: Mg(2+)
  Evidence for the pathway: by similarity
